Reaction: 28-norteasterone + a reduced flavin + O2 = 6-dehydro-28-norteasterone + an oxidized flavin + 2 H2O
Not balanced or not checked.
Compounds:
- 28-norteasterone (MNXM1376322; chebi:188988), C27H46O4, charge 0, SMILES CC(C)C[C@@H](O)[C@H](O)[C@@H](C)[C@H]1CC[C@H]2[C@@H]3CC(=O)[C@H]4C[C@@H](O)CC[C@]4(C)[C@H]3CC[C@]12C
- a reduced flavin (MNXM728238; chebi:62787), C12H11N4O2*, charge 0, SMILES [*]N1C2=CC(C)=C(C)C=C2NC2=C1NC(=O)NC2=O
- O2 (MNXM735438; chebi:15379), O2, charge 0, SMILES O=O
- 6-dehydro-28-norteasterone (MNXM1376325; chebi:188991), C27H44O4, charge 0, SMILES CC(C)C[C@@H](O)[C@H](O)[C@@H](C)[C@H]1CC[C@H]2[C@@H]3CC(=O)[C@H]4CC(=O)CC[C@]4(C)[C@H]3CC[C@]12C
- an oxidized flavin (MNXM729100; chebi:60531), C12H8N4O2*, charge -1, SMILES [*]N1C2=CC(C)=C(C)C=C2N=C2C(=O)[N-]C(=O)N=C21
- H2O (WATER; mnx:WATER), H2O, charge 0, SMILES [H]O[H]

The same reaction in each source database:
- MetaCyc: 28-norteasterone + dioxygen + a reduced [NADPH-hemoprotein reductase] => 3-dehydro28-norteasterone + 2 H2O + an oxidized [NADPH-hemoprotein reductase]

Names: 3beta,22alpha-dihydroxysteroid 3-dehydrogenase
EC numbers: 1.14.19.79 (3beta,22alpha-dihydroxysteroid 3-dehydrogenase)
Source identifiers: MetaCyc RXN-22864
MetaNetX MNXR199599
